Organism: Homo sapiens
Source: DGIdb, category

Members (1340):
1. 2, AATF, ACOT7, ACSS2, ACVR1C, ADCY8, ADGRB2, ADNP, AFF3, AFF4, AHR, AHRR, AIP, AIRE, AKNA, AKNAD1, AKT1, AKT2, ALX1, ALX4, ALYREF, AMH, ANKRD1, ANKRD30A, APBB1, API5, AR, ARGFX, ARID3A, ARID3B, ARID4A, ARMC8, ARNT2, ARTN, ARX, ASCC1, ASCL1, ASCL2, ASCL3, ASCL4, ASPSCR1, ASXL2, ATF1, ATF2, ATF3, ATF4, ATF5, ATF6, ATF6B, ATF7
2. ATF7IP, ATF7IP2, ATMIN, ATOH1, ATOH7, ATOH8, BACH1, BARX1, BARX2, BATF, BATF2, BATF3, BBX, BCL11A, BCL2L11, BCL6, BCLAF1, BDP1, BEX2, BHLHA9, BHLHE22, BHLHE23, BLK, BMAL1, BMAL2, BMP10, BMP15, BMP2, BMP3, BMP4, BMP5, BMP6, BMP7, BMP8A, BMP8B, BMX, BNC2, BPTF, BRD3, BRF1, BRF2, BTF3, BTF3L4, BTK, C16orf89, CACNB3, CALCOCO1, CAMK1D, CAMK1G, CAMK2A
3. CAMK2D, CAMTA1, CAPN15, CARD14, CARD6, CARD8, CARF, CASK, CASZ1, CBFA2T2, CBFA2T3, CBFB, CBY1, CC2D1A, CC2D1B, CCDC59, CCNA1, CCNC, CCND1, CCND2, CCND3, CCNH, CD40, CD5L, CDCA4, CDK1, CDK10, CDK19, CDK3, CDK4, CDK7, CDK8, CDK9, CDX1, CDX2, CDX4, CEBPA, CEBPB, CEBPD, CEBPE, CEBPG, CEMIP2, CHCHD2, CHCHD3, CHEK1, CHEK2, CHP2, CHUK, CIITA, CITED1
4. CITED2, CITED4, CLOCK, CNTNAP2, COPS5, CPNE1, CREB1, CREB3, CREB3L1, CREB3L2, CREB3L3, CREBBP, CREBZF, CREG1, CREM, CRIP2, CRX, CRY1, CRY2, CSNK2A1, CSNK2A2, CSRNP2, CSRP3, CTCF, CTNNB1, CUX2, CXXC5, DACH1, DACH2, DANCR, DAXX, DBP, DBX1, DDIT3, DDR2, DEAF1, DEPP1, DHX9, DIDO1, DIP2C, DLX1, DLX5, DLX6, DMBX1, DMRT1, DMRT2, DMRT3, DMRTA1, DMRTA2, DMRTB1
5. DMRTC1, DMRTC2, DMTF1, DMXL1, DNPH1, DPF1, DPF2, DPRX, DRAP1, DRGX, DTX1, DUX4, DUXA, DYRK2, E2F1, E2F2, E2F3, E2F4, E2F5, E2F6, E2F7, E2F8, E4F1, EBF1, EBF2, EBF3, EBF4, EDF1, EDRF1, EEF1A1, EEF1D, EGR2, EGR3, EHF, EID3, EIF2AK2, EIF6, ELF1, ELF2, ELF3, ELF4, ELF5, ELK1, ELK3, ELK4, ELOA, ELOB, ELOC, EMX1, EMX2
6. ENC1, ENG, EOMES, EPAS1, EPOR, ERCC2, ERCC3, ERCC8, ERF, ERN1, ESR1, ESR2, ESRRB, ETHE1, ETS1, ETS2, ETV1, ETV6, ETV7, EVX2, EWSR1, EZH2, FAM170A, FBLIM1, FBN1, FERD3L, FEV, FHL5, FIGLA, FIZ1, FKBP3, FLI1, FOS, FOSB, FOSL1, FOSL2, FOXA1, FOXA2, FOXA3, FOXB2, FOXC1, FOXC2, FOXD1, FOXD2, FOXD3, FOXD4, FOXD4L1, FOXE1, FOXE3, FOXF1
7. FOXF2, FOXG1, FOXI1, FOXJ1, FOXL1, FOXL2, FOXN1, FOXN3, FOXN4, FOXO1, FOXO3, FOXO4, FOXP1, FOXP2, FOXP3, FOXP4, FOXR1, FOXS1, GABPA, GABPB1, GABPB2, GATA1, GATA2, GATA3, GATA4, GATA5, GATA6, GBX2, GCFC2, GCM1, GCM2, GDF1, GDF10, GDF11, GDF15, GDF2, GDF3, GDF5, GDF6, GDF7, GDF9, GDNF, GFI1B, GID4, GID8, GLI1, GLI2, GLI3, GLIS2, GNA12
8. GNA13, GPBP1, GPBP1L1, GPER1, GPR153, GPRASP3, GPT2, GRHL1, GRHL2, GRHL3, GRK2, GSC, GSK3A, GSK3B, GSX1, GSX2, GTF2A1L, GTF2B, GTF2E1, GTF2E2, GTF2F1, GTF2F2, GTF2H1, GTF2H2, GTF2H2C, GTF2H3, GTF2H4, GTF2H5, GTF2I, GTF2IRD1, GTF2IRD2, GTF2IRD2B, GTF3A, GTF3C1, GTF3C2, GTF3C3, GTF3C4, GTF3C5, GTF3C6, HABP4, HAND1, HAND2, HDAC2, HDAC3, HDAC4, HDAC5, HDAC6, HDAC7, HDAC8, HDAC9
9. HES1, HES2, HES3, HES4, HES5, HES6, HES7, HESX1, HEY2, HEYL, HHEX, HIF1A, HIF3A, HINFP, HIPK1, HIPK2, HIPK3, HIPK4, HIVEP1, HIVEP2, HIVEP3, HLF, HLTF, HLX, HMGB1, HMGB2, HMGN3, HMGXB3, HMX1, HMX2, HMX3, HNF1A, HNF1B, HNF4A, HNF4G, HNRNPD, HNRNPU, HOXA1, HOXA10, HOXA11, HOXA13, HOXA2, HOXA3, HOXA4, HOXA5, HOXA6, HOXA7, HOXA9, HOXB1, HOXB13
10. HOXB2, HOXB3, HOXB4, HOXB5, HOXB6, HOXB7, HOXB8, HOXB9, HOXC10, HOXC11, HOXC12, HOXC13, HOXC4, HOXC5, HOXC6, HOXC8, HOXC9, HOXD1, HOXD10, HOXD11, HOXD12, HOXD13, HOXD3, HOXD4, HOXD8, HOXD9, HSBP1, HSF1, HSF2, HSF4, HSFX2, HSFX3, HSFX4, HSFY2, HSP90AA1, HSP90AB1, HTATSF1, ID1, ID2, ID3, ID4, IER2, IER5, IFI16, IGF2, IKBKB, IKZF1, IKZF2, IKZF3, IKZF4
11. IKZF5, IL16, IL27RA, IL5RA, ILF2, ILF3, INO80, INSR, IRAK1, IRF2, IRF2BPL, IRF3, IRF4, IRF5, IRF6, IRF7, IRF8, IRF9, IRX3, ISL1, ISX, ITCH, IWS1, JDP2, JMJD1C, JUN, JUNB, JUND, KAT6A, KCTD1, KCTD11, KCTD21, KCTD6, KIF12, KIF7, KIRREL1, KIT, KLF1, KLF11, KLF12, KLF13, KLF14, KLF16, KLF17, KLF2, KLF4, KLF5, KLF6, KLF8, KLF9
12. KLHL40, KLLN, LBX1, LBX2, LCORL, LDB1, LDB2, LEF1, LEFTY1, LEFTY2, LHX1, LHX3, LHX4, LHX6, LHX8, LHX9, LMCD1, LMO1, LMO4, LMX1A, LMX1B, LOXL2, LRPPRC, LTF, LYL1, LZTFL1, MACROH2A1, MAEA, MAF, MAFA, MAFB, MAFF, MAFG, MAFK, MAP2K6, MAP3K12, MAP3K5, MAP3K7, MAP3K9, MAPK1, MAPK10, MAPK11, MAPK12, MAPK13, MAPK14, MAPK3, MAPK7, MAPK8, MAPK8IP1, MAPK9
13. MAPKAPK3, MAVS, MAX, MAZ, MBTPS1, MBTPS2, MCC, MDFI, MED1, MED10, MED11, MED12, MED12L, MED13, MED13L, MED14, MED15, MED16, MED17, MED18, MED19, MED20, MED21, MED22, MED23, MED24, MED25, MED26, MED27, MED28, MED29, MED30, MED31, MED4, MED6, MED7, MED8, MED9, MEF2A, MEF2D, MEIS2, MEOX1, MEOX2, MESP1, MESP2, METTL14, METTL23, METTL3, MFHAS1, MGA
14. MITF, MIXL1, MKLN1, MLF1, MLLT10, MLLT11, MLX, MLXIPL, MNAT1, MNT, MNX1, MOK, MRTFA, MRTFB, MSGN1, MSTN, MTDH, MTF1, MTF2, MTPN, MXD1, MXI1, MYBL1, MYBL2, MYC, MYL12A, MYOD1, MYOG, MYPOP, MYRF, MYT1, MYT1L, MYZAP, NAB1, NAB2, NACA, NANOG, NCOA1, NCOA2, NCOR1, NDN, NDUFA13, NEUROD1, NEUROD6, NEUROG2, NEUROG3, NFAT5, NFATC1, NFE2, NFE2L1
15. NFE2L2, NFE2L3, NFE4, NFIA, NFIC, NFIL3, NFIX, NFKB1, NFKB2, NFKBIB, NFKBIZ, NFX1, NFYA, NFYB, NFYC, NHLH1, NKAP, NKX1-1, NKX1-2, NKX2-1, NKX2-2, NKX2-3, NKX2-4, NKX2-5, NKX3-1, NKX6-1, NKX6-2, NKX6-3, NLK, NMI, NOBOX, NOCT, NODAL, NOL7, NONO, NOX4, NPAS1, NPAS2, NPAS3, NPAS4, NR0B2, NR1D1, NR1H4, NR1I2, NR2C1, NR2C2, NR2E3, NR2F1, NR2F2, NR2F6
16. NR3C1, NR3C2, NR4A1, NR4A2, NR4A3, NR5A2, NRF1, NRL, OLIG1, OLIG2, OLIG3, ONECUT1, ONECUT2, OPTN, ORAI1, ORAI3, OSR1, OSR2, OTP, OTX1, OTX2, OVOL1, OVOL2, OVOL3, P4HTM, PARP1, PASD1, PATZ1, PAX1, PAX2, PAX3, PAX4, PAX5, PAX6, PAX7, PAX8, PAX9, PAXBP1, PAXIP1, PBX1, PBX2, PBX3, PBX4, PBXIP1, PDX1, PELP1, PER1, PER2, PER3, PHF3
17. PHLPP1, PHLPP2, PHOX2B, PHTF1, PHTF2, PIAS3, PIDD1, PIR, PITX1, PITX2, PITX3, PKNOX2, PLAG1, PLK1, PLK3, PML, POGZ, POU1F1, POU2F1, POU2F2, POU2F3, POU3F1, POU3F2, POU3F3, POU3F4, POU4F1, POU4F2, POU4F3, POU5F1, POU5F1B, POU5F2, POU6F1, POU6F2, PPARA, PPARD, PPARGC1A, PPARGC1B, PPP1R13B, PPP3CA, PPP3CB, PPP3CC, PRDM1, PRDM10, PRDM14, PRDM16, PRDM2, PRDM4, PRDM5, PRDX4, PRKAA1
18. PRKCD, PRKCE, PRKCQ, PRKD1, PRKD2, PROP1, PROX1, PRR14, PRR7, PSMC2, PTF1A, PTK6, PUF60, PUM1, RAB23, RANBP10, RANBP9, RAX, RB1, RB1CC1, RBAK, RBFOX2, RBPJL, RCAN2, RCHY1, RCOR1, REL, RELA, RELB, RERE, REST, RFX1, RFX2, RFX3, RFX4, RFX6, RFX7, RFX8, RHOXF1, RHOXF2, RHOXF2B, RIPK3, RLIM, RMND5A, RMND5B, RNF112, RNF141, RNF2, RORB, RORC
19. ROS1, RPS27A, RPS3, RPS3A, RPS6KA1, RPS6KA2, RPS6KA3, RPS6KA4, RPS6KA5, RREB1, RUNX1, RUNX1T1, RUNX2, RUNX3, RXRA, SALL2, SALL3, SALL4, SATB2, SBNO2, SCAND1, SCAP, SCARF1, SCGB3A2, SCRT1, SCX, SDCBP, SEBOX, SERTAD1, SERTAD2, SESN3, SETD6, SGK1, SHPRH, SIM2, SIRT1, SIRT2, SIRT3, SIRT6, SIX1, SIX2, SIX3, SIX4, SIX5, SLC2A4RG, SMARCC1, SMARCC2, SNAI2, SND1, SOHLH1
20. SOX1, SOX10, SOX11, SOX12, SOX13, SOX14, SOX15, SOX17, SOX18, SOX2, SOX21, SOX3, SOX30, SOX4, SOX5, SOX6, SOX7, SOX8, SOX9, SP1, SP110, SP2, SP3, SP4, SP5, SP6, SP7, SP8, SP9, SPDEF, SPI1, SPIB, SPIC, SPOCD1, SPZ1, SRC, SREBF1, SREBF2, SRF, SRY, STAT1, STAT2, STAT4, STAT5A, STAT5B, STAT6, STK36, SUPT16H, SUPT20H, SUPT20HL1
21. SUPT20HL2, TAB3, TAF1, TAF10, TAF11, TAF12, TAF13, TAF1A, TAF1C, TAF1D, TAF2, TAF3, TAF4, TAF4B, TAF5, TAF5L, TAF6, TAF6L, TAF7, TAF7L, TAF8, TAF9, TAF9B, TASP1, TBL1XR1, TBP, TBPL1, TBPL2, TBR1, TBX1, TBX10, TBX15, TBX18, TBX19, TBX2, TBX20, TBX21, TBX22, TBX3, TBX4, TBX5, TBX6, TBXT, TCEA2, TCEAL1, TCERG1, TCF12, TCF15, TCF19, TCF20
22. TCF21, TCF23, TCF24, TCF25, TCF3, TCF4, TCF7, TCF7L1, TCF7L2, TCFL5, TDP2, TDRD1, TEAD1, TEAD2, TEAD3, TEAD4, TEF, TES, TFAM, TFAP2A, TFAP2B, TFAP2C, TFAP2D, TFAP2E, TFAP4, TFCP2, TFCP2L1, TFDP1, TFDP2, TFDP3, TFE3, TFEB, TFEC, TGFB1, TGFB1I1, TGFB2, TGFB3, TGIF2LX, TGIF2LY, THBS1, THBS4, THOC5, THRSP, TICAM1, TJP1, TJP3, TLE1, TLE2, TLE3, TLE4
23. TLX1, TLX2, TLX3, TMEM119, TMEM43, TNFRSF13B, TNFSF13B, TP63, TP73, TRAC, TRAF3IP2, TRAJ3, TRAV1-1, TRAV1-2, TRAV10, TRAV12-1, TRAV12-2, TRAV12-3, TRAV13-1, TRAV13-2, TRAV14DV4, TRAV16, TRAV17, TRAV18, TRAV19, TRAV2, TRAV20, TRAV21, TRAV22, TRAV23DV6, TRAV24, TRAV25, TRAV26-1, TRAV26-2, TRAV27, TRAV29DV5, TRAV3, TRAV30, TRAV34, TRAV35, TRAV36DV7, TRAV38-1, TRAV38-2DV8, TRAV39, TRAV4, TRAV40, TRAV41, TRAV5, TRAV6, TRAV7
24. TRAV8-1, TRAV8-2, TRAV8-3, TRAV8-4, TRAV8-6, TRAV9-1, TRAV9-2, TRBC1, TRBC2, TRBD1, TRBJ1-1, TRBV10-1, TRBV10-2, TRBV10-3, TRBV11-1, TRBV11-2, TRBV11-3, TRBV12-3, TRBV12-4, TRBV12-5, TRBV13, TRBV14, TRBV16, TRBV18, TRBV19, TRBV2, TRBV20-1, TRBV24-1, TRBV25-1, TRBV27, TRBV28, TRBV29-1, TRBV3-1, TRBV30, TRBV4-1, TRBV4-2, TRBV4-3, TRBV5-1, TRBV5-4, TRBV5-5, TRBV5-6, TRBV5-8, TRBV6-1, TRBV6-2, TRBV6-3, TRBV6-4, TRBV6-5, TRBV6-6, TRBV6-8, TRBV6-9
25. TRBV7-2, TRBV7-4, TRBV7-6, TRBV7-7, TRBV7-8, TRBV7-9, TRBV9, TRIB2, TRIB3, TRIM25, TRIM28, TRIP13, TRIP4, TRIP6, TRPS1, TRRAP, TSC22D1, TSHZ2, TSHZ3, TSSK4, TTF1, TUB, TULP3, TWIST1, TWIST2, TXK, TXLNG, TXNIP, UBA52, UBB, UBC, UBE2D1, UBTF, UNCX, USF1, USF2, USP15, USP2, USP36, USP7, UTF1, VAX1, VAX2, VDR, VEZF1, VGLL1, VHL, VHLL, VRK1, VSTM2A
26. VSX2, VTI1A, WDFY1, WDFY2, WDR11, WDR26, WNT2, WNT3, WNT3A, WT1, XBP1, YAP1, YEATS4, YPEL5, YY1, YY2, ZBED1, ZBP1, ZBTB16, ZBTB17, ZBTB20, ZBTB49, ZBTB7A, ZBTB7B, ZC3H12A, ZCCHC13, ZEB1, ZFHX3, ZFP2, ZFP36, ZFP36L1, ZFP36L2, ZFP37, ZFP69, ZFPM1, ZFPM2, ZFY, ZGLP1, ZHX3, ZIC1, ZIC3, ZKSCAN1, ZMIZ1, ZMYM2, ZNF124, ZNF157, ZNF19, ZNF195, ZNF215, ZNF24
27. ZNF253, ZNF260, ZNF280A, ZNF280B, ZNF280C, ZNF280D, ZNF287, ZNF292, ZNF304, ZNF317, ZNF322, ZNF382, ZNF384, ZNF385A, ZNF398, ZNF410, ZNF423, ZNF449, ZNF467, ZNF469, ZNF496, ZNF521, ZNF582, ZNF595, ZNF608, ZNF609, ZNF622, ZNF644, ZNF674, ZNF683, ZNF704, ZNF711, ZNF750, ZNF75D, ZNF81, ZNF91, ZNF93, ZSCAN10, ZSCAN31, ZSCAN4

Category: TRANSCRIPTION FACTOR